Pyridoxine 5'-phosphate biosynthesis in Escherichia coli (strain 55989 / EAEC)

Class: Cofactor biosynthesis

Sub-pathway: pyridoxine 5'-phosphate from D-erythrose 4-phosphate
Step 1 of 5: D-erythrose-4-phosphate dehydrogenase, gene epd (EC55989_3215), UniProt B7LFI3, EC 1.2.1.72
  D-erythrose 4-phosphate + NAD(+) + H2O = 4-phospho-D-erythronate + NADH + 2 H(+) [RHEA:12056]
  Location: Cytoplasm
  Function: Catalyzes the NAD-dependent conversion of D-erythrose 4-phosphate to 4-phosphoerythronate.
  Evidence for the pathway: by sequence model
Step 2 of 5: Erythronate-4-phosphate dehydrogenase, gene pdxB (EC55989_2564), UniProt B7LBH4, EC 1.1.1.290
  4-phospho-D-erythronate + NAD(+) = (R)-3-hydroxy-2-oxo-4-phosphooxybutanoate + NADH + H(+) [RHEA:18829]
  Location: Cytoplasm
  Evidence for the pathway: by sequence model
Step 3 of 5: Phosphoserine aminotransferase, gene serC (EC55989_0952), UniProt B7LD99, EC 2.6.1.52
  O-phospho-L-serine + 2-oxoglutarate = 3-phosphooxypyruvate + L-glutamate [RHEA:14329]
  4-(phosphooxy)-L-threonine + 2-oxoglutarate = (R)-3-hydroxy-2-oxo-4-phosphooxybutanoate + L-glutamate [RHEA:16573]
  Cofactors: pyridoxal 5'-phosphate
  Location: Cytoplasm
  Function: Catalyzes the reversible conversion of 3-phosphohydroxypyruvate to phosphoserine and of 3-hydroxy-2-oxo-4-phosphonooxybutanoate to phosphohydroxythreonine.
  Evidence for the pathway: by sequence model
Step 4 of 5: 4-hydroxythreonine-4-phosphate dehydrogenase, gene pdxA (EC55989_0052), UniProt B7L4H5, EC 1.1.1.262
  4-(phosphooxy)-L-threonine + NAD(+) = 3-amino-2-oxopropyl phosphate + CO2 + NADH [RHEA:32275]
  Cofactors: Zn(2+), Mg(2+), Co(2+)
  Location: Cytoplasm
  Evidence for the pathway: by sequence model
